L-histidine biosynthesis in Cellvibrio japonicus (strain Ueda107) (Pseudomonas fluorescens subsp. cellulosa)

Class: Amino-acid biosynthesis

Sub-pathway: L-histidine from 5-phospho-alpha-D-ribose 1-diphosphate
Step 1 of 9: ATP phosphoribosyltransferase regulatory subunit, gene hisZ (CJA_3074), UniProt B3PDB6
  Location: Cytoplasm
  Function: Required for the first step of histidine biosynthesis. May allow the feedback regulation of ATP phosphoribosyltransferase activity by histidine.
  Evidence for the pathway: by sequence model
Step 3 of 9: Phosphoribosyl-AMP cyclohydrolase, gene hisI (CJA_0745), UniProt B3PK83, EC 3.5.4.19
  1-(5-phospho-beta-D-ribosyl)-5'-AMP + H2O = 1-(5-phospho-beta-D-ribosyl)-5-[(5-phospho-beta-D-ribosylamino)methylideneamino]imidazole-4-carboxamide [RHEA:20049]
  Cofactors: Mg(2+), Zn(2+)
  Location: Cytoplasm
  Function: Catalyzes the hydrolysis of the adenine ring of phosphoribosyl-AMP.
  Evidence for the pathway: by sequence model
Step 4 of 9: 1-(5-phosphoribosyl)-5-[(5-phosphoribosylamino)methylideneamino] imidazole-4-carboxamide isomerase, gene hisA (CJA_0158), UniProt B3PGA3, EC 5.3.1.16
  1-(5-phospho-beta-D-ribosyl)-5-[(5-phospho-beta-D-ribosylamino)methylideneamino]imidazole-4-carboxamide = 5-[(5-phospho-1-deoxy-D-ribulos-1-ylimino)methylamino]-1-(5-phospho-beta-D-ribosyl)imidazole-4-carboxamide [RHEA:15469]
  Location: Cytoplasm
  Evidence for the pathway: by sequence model
Step 5 of 9: Imidazole glycerol phosphate synthase subunit HisF, gene hisF (CJA_0159), UniProt B3PGA4, EC 4.3.2.10
  5-[(5-phospho-1-deoxy-D-ribulos-1-ylimino)methylamino]-1-(5-phospho-beta-D-ribosyl)imidazole-4-carboxamide + L-glutamine = D-erythro-1-(imidazol-4-yl)glycerol 3-phosphate + 5-amino-1-(5-phospho-beta-D-ribosyl)imidazole-4-carboxamide + L-glutamate + H(+) [RHEA:24793]
  Location: Cytoplasm
  Function: IGPS catalyzes the conversion of PRFAR and glutamine to IGP, AICAR and glutamate. The HisF subunit catalyzes the cyclization activity that produces IGP and AICAR from PRFAR using the ammonia provided by the HisH subunit.
  Evidence for the pathway: by sequence model
Step 6 of 9: Imidazoleglycerol-phosphate dehydratase, gene hisB (CJA_0156), UniProt B3PGA1, EC 4.2.1.19
  D-erythro-1-(imidazol-4-yl)glycerol 3-phosphate = 3-(imidazol-4-yl)-2-oxopropyl phosphate + H2O [RHEA:11040]
  Location: Cytoplasm
  Evidence for the pathway: by sequence model
Step 7 of 9: Histidinol-phosphate aminotransferase, gene hisC (CJA_2901), UniProt B3PCJ2, EC 2.6.1.9
  L-histidinol phosphate + 2-oxoglutarate = 3-(imidazol-4-yl)-2-oxopropyl phosphate + L-glutamate [RHEA:23744]
  Cofactors: pyridoxal 5'-phosphate
  Evidence for the pathway: by sequence model
